# epg-6-atg-2 complex
Organism: Caenorhabditis elegans
Complex Portal accession: CPX-3823

Essential for autophagy, a catabolic process that sequesters undesired cellular material into autophagosomes for delivery to lysosomes for degradation. Functions at a late step of autophagosome formation where it regulates the distribution of autophagy proteins such as atg-9 (Q3T903) and atg-13 (P34379). Within the complex itself, epg-6 binds to phosphatidylinositols on early autophagic structures to promote autophagosome formation. In particular, epg-6 binds with high affinity to phosphatidylinositols including phosphatidylinositol 3-phosphate (PtdIns(3)P) and phosphatidylinositol 5-phosphate (PtdIns(5)P), but more weakly to phosphatidylinositol 4-phosphate (PtdIns(4)P) and phosphatidylinositol 3,5-biphosphate (PtdIns(3,5)P2).

Gene Ontology: phosphatidylinositol binding (GO:0035091); autophagosome assembly (GO:0000045); cytoplasm (GO:0005737); macroautophagy (GO:0016236)

Components:
atg-2 (Autophagy-related protein 2, UniProt Q21480)
epg-6 (Ectopic P granules protein 6, UniProt Q86MP3)

Evidence: biological system reconstruction evidence based on inference from background scientific knowledge used in manual assertion (ECO:0005547)
References: PMID 21802374